Text mining of the figure suggests these Homo sapiens genes: CD14, TLR3, TLR2, TLR4, MYD88, MAL, IRAK1, IRAK4, TRAF6, TAB2, TAB1, IRF3

Caption: The two signaling pathways of TLR in myeloid DCs. MyD88-dependent pathway are indicated to the left and TICAM-1 pathway are shown to the right in blue. Many signaling molecules are involved in the two pathways leading to different outputs. NK and CTL are generated by the resultant mDC activation. In particular, cross-priming must occur in mDC to induce CTL, the molecular mechanism of which are largely unknown.
Paper: Role of Toll-like Receptors in Adjuvant-Augmented Immune Therapies. Tsukasa Seya, et al. Evid Based Complement Alternat Med. 2006 Mar;3(1):31-38. PMC1375233, F5
Pathway figure: Two signaling pathways of TLR in myeloid DCs
